Possible Homo sapiens genes, matched automatically to the figure's text: GNA12

Caption: The differing metabolic phenotypes of quiescent versus activated lymphocytes. (A) Adenosine triphosphate (ATP) is the key molecule that provides energy for cellular processes. Maintaining cellular ATP levels is essential for bioenergetic homeostasis and cell survival. Glucose, a key fuel source for mammalian cells, can be metabolized via two integrated metabolic pathways, glycolysis and oxidative phosphorylation (oxphos), that efficiently generate ATP. Glycolysis converts glucose to pyruvate that, following transportation into the mitochondria, is further metabolized to CO2 by the Krebs cycle fueling oxphos and ATP synthesis. In addition to the breakdown of glucose via glycolysis, cells have the ability to metabolize alternative substrates including fatty acids by β-oxidation and glutamine by glutaminolysis, which feed into the Krebs cycle and drive oxphos. (B) Aerobic glycolysis supports biosynthetic processes of the cell as it allows the uptake of larger amounts of glucose and the maintenance of elevated glycolytic flux. Glycolytic intermediates are then diverted into various pathways for the synthesis of biomolecules that support biosynthetic processes. For instance, glucose-6-phosphate (G6P) generated by the first step in glycolysis can feed into the pentose phosphate pathway (PPP) to support nucleotide synthesis. This pathway also generates NADPH, a cofactor that is essential for various biosynthetic processes including lipid synthesis. Glucose can also be converted into cytoplasmic acetyl-CoA via citrate in the Krebs cycle for the production of cholesterol and fatty acids for lipid synthesis. Other glycolytic intermediates can also be converted into biomolecules used for protein and lipid synthesis. During aerobic glycolysis a significant proportion of pyruvate is also converted to lactate and secreted from the cell. Lactate export is important as it allows glycolysis to be sustained at an elevated rate. Alternative fuels including glutamine feed into the Krebs cycle and can also supply biomolecules for biosynthetic processes under certain conditions. DHAP, dihydroxyacetone phosphate, GP, glycerate 3-phosphate, Ser, serine; Ala, alanine.
Paper: What Fuels Natural Killers? Metabolism and NK Cell Responses. Clair M. Gardiner, et al. Front Immunol. 2017;8:367. PMC5376555, F1
Pathway figure: The differing metabolic phenotypes of quiescent versus activated lymphocytes
